Reaction catalysed:
- N(4)-(alpha-D-Glc-(1->3)-alpha-D-Glc-(1->3)-alpha-D-Man-(1->2)-alpha-D-Man-(1->2)-alpha-D-Man-(1->3)-[alpha-D-Man-(1->2)-alpha-D-Man-(1->3)-[alpha-D-Man-(1->2)-alpha-D-Man-(1->6)]-alpha-D-Man-(1->6)]-beta-D-Man-(1->4)-beta-D-GlcNAc-(1->4)-beta-D-GlcNAc)-L-asparaginyl-[protein] + H2O = N(4)-(alpha-D-Glc-(1->3)-alpha-D-Man-(1->2)-alpha-D-Man-(1->2)-alpha-D-Man-(1->3)-[alpha-D-Man-(1->2)-alpha-D-Man-(1->3)-[alpha-D-Man-(1->2)-alpha-D-Man-(1->6)]-alpha-D-Man-(1->6)]-beta-D-Man-(1->4)-beta-D-GlcNAc-(1->4)-beta-D-GlcNAc)-L-asparaginyl-[protein] + beta-D-glucose
- N(4)-(alpha-D-Glc-(1->3)-alpha-D-Man-(1->2)-alpha-D-Man-(1->2)-alpha-D-Man-(1->3)-[alpha-D-Man-(1->2)-alpha-D-Man-(1->3)-[alpha-D-Man-(1->2)-alpha-D-Man-(1->6)]-alpha-D-Man-(1->6)]-beta-D-Man-(1->4)-beta-D-GlcNAc-(1->4)-beta-D-GlcNAc)-L-asparaginyl-[protein] + H2O = N(4)-(alpha-D-Man-(1->2)-alpha-D-Man-(1->2)-alpha-D-Man-(1->3)-[alpha-D-Man-(1->2)-alpha-D-Man-(1->3)-[alpha-D-Man-(1->2)-alpha-D-Man-(1->6)]-alpha-D-Man-(1->6)]-beta-D-Man-(1->4)-beta-D-GlcNAc-(1->4)-beta-D-GlcNAc)-L-asparaginyl-[protein] (N-glucan mannose isomer 9A1,2,3B1,2,3) + beta-D-glucose
Rhea reactions: N(4)-(alpha-D-Glc-(1->3)-alpha-D-Glc-(1->3)-alpha-D-Man-(1->2)-alpha-D-Man-(1->2)-alpha-D-Man-(1->3)-[alpha-D-Man-(1->2)-alpha-D-Man-(1->3)-[alpha-D-Man-(1->2)-alpha-D-Man-(1->6)]-alpha-D-Man-(1->6)]-beta-D-Man-(1->4)-beta-D-GlcNAc-(1->4)-beta-D-GlcNAc)-L-asparaginyl-[protein] + H2O = N(4)-(alpha-D-Glc-(1->3)-alpha-D-Man-(1->2)-alpha-D-Man-(1->2)-alpha-D-Man-(1->3)-[alpha-D-Man-(1->2)-alpha-D-Man-(1->3)-[alpha-D-Man-(1->2)-alpha-D-Man-(1->6)]-alpha-D-Man-(1->6)]-beta-D-Man-(1->4)-beta-D-GlcNAc-(1->4)-beta-D-GlcNAc)-L-asparaginyl-[protein] + beta-D-glucose (RHEA:55996); N(4)-(alpha-D-Glc-(1->3)-alpha-D-Man-(1->2)-alpha-D-Man-(1->2)-alpha-D-Man-(1->3)-[alpha-D-Man-(1->2)-alpha-D-Man-(1->3)-[alpha-D-Man-(1->2)-alpha-D-Man-(1->6)]-alpha-D-Man-(1->6)]-beta-D-Man-(1->4)-beta-D-GlcNAc-(1->4)-beta-D-GlcNAc)-L-asparaginyl-[protein] + H2O = N(4)-(alpha-D-Man-(1->2)-alpha-D-Man-(1->2)-alpha-D-Man-(1->3)-[alpha-D-Man-(1->2)-alpha-D-Man-(1->3)-[alpha-D-Man-(1->2)-alpha-D-Man-(1->6)]-alpha-D-Man-(1->6)]-beta-D-Man-(1->4)-beta-D-GlcNAc-(1->4)-beta-D-GlcNAc)-L-asparaginyl-[protein] (N-glucan mannose isomer 9A1,2,3B1,2,3) + beta-D-glucose (RHEA:56000)
Pathways recorded on its proteins:
- Glycan metabolism; N-glycan metabolism (8)

Swiss-Prot proteins (8 in 8 organisms):
- Dictyostelium discoideum (Social amoeba): modA (Q94502)
- Homo sapiens (Human): GANAB (Q14697)
- Macaca fascicularis (Crab-eating macaque) (Cynomolgus monkey): GANAB (Q4R4N7)
- Mus musculus (Mouse): Ganab (Q8BHN3)
- Oryza sativa subsp. japonica (Rice): Os03g0216600 (B9F676)
- Saccharomyces cerevisiae (strain ATCC 204508 / S288c) (Baker's yeast): ROT2 (P38138)
- Schizosaccharomyces pombe (strain 972 / ATCC 24843) (Fission yeast): gls2 (Q9US55)
- Sus scrofa (Pig): GANAB (P79403)

This is EC 3.2.1.207, mannosyl-oligosaccharide alpha-1,3-glucosidase.
Other names: alpha-glucosidase II; ER glucosidase II; trimming glucosidase II
Class: Hydrolases (EC 3.-.-.-) > Glycosylases (EC 3.2.-.-) > Glycosidases, i.e. enzymes hydrolyzing O- and S-glycosyl compounds (EC 3.2.1.-)
Comments:
- This eukaryotic enzyme cleaves off sequentially the two alpha-1,3-linked glucose residues from the Glc2Man9GlcNAc2 oligosaccharide precursor of immature N-glycosylated proteins.
